Other reactions (pathway) (part 10 of 10)

ModelSEED model template for Gram-positive bacteria, version 7. Each reaction is followed by the functional roles that bring it into a model.

NADPH + O2 + H+ + Flavaprenin => H2O + NADP + Leachianone G (rxn14186; conditional)
2 NADPH + 2 O2 + L-Phenylalanine + 2 H+ => 3 H2O + 2 NADP + CO2 + (Z)-Phenylacetaldehyde oxime (rxn14209; conditional)
ATP + 2-Keto-D-gluconic acid => ADP + 6-Phospho-2-dehydro-D-gluconate (rxn14220; gapfilling)
NADP + Hexadecanal <=> NADPH + H+ + Hexadecenal (rxn14226; gapfilling)
Glycerol-3-phosphate + Chinone <=> Glycerone-phosphate + Quinol (rxn14229; conditional)
Acetyl-CoA + D-Alanine => CoA + 2-Amino-4-oxopentanoate (rxn14242; conditional)
H2O + Dehydroalanine <=> NH3 + Pyruvate (rxn14245; conditional)
Homocysteine <=> H+ + H2S + 2-Aminobut-2-enoate (rxn14246; conditional)
2 H2O + Farnesyldiphosphate => PPi + H+ + Acetone + Geosmin (rxn14255; conditional)
NADPH + O2 + H+ + L-Cysteine + (Z)-Phenylacetaldehyde oxime => 2 H2O + NADP + S-(Phenylacetothiohydroximoyl)-L-cysteine (rxn14259; gapfilling)
Tropine + Acyl-CoA => CoA + H+ + Tropine ester (rxn14268; conditional)
NADPH + H+ + dTDP-3,4-dioxo-2,6-dideoxy-D-glucose <=> NADP + dTDP-4-oxo-2,6-dideoxy-D-glucose (rxn14275; gapfilling)
NADP + 2-Keto-D-gluconic acid <=> NADPH + H+ + 2,5-diketo-D-gluconate (rxn14298; gapfilling)
NADH + H+ + 3-Sulfopyruvate <=> NAD + 3-Sulfolactate (rxn14302; conditional)
dTDP-4-oxo-2,6-dideoxy-D-glucose <=> dTDP-4-oxo-2,6-dideoxy-L-glucose (rxn14314; gapfilling)
O2 + 2-Oxoglutarate + 5-Hydroxymethyluracil => H2O + CO2 + Succinate + 5-Formyluracil (rxn14323; conditional)
NADPH + O2 + H+ + L-Cysteine + (Z)-4-Hydroxyphenylacetaldehyde-oxime => 2 H2O + NADP + S-(Hydroxyphenylacetothiohydroximoyl)-L-cysteine (rxn14331; gapfilling)
Isopentenyldiphosphate + ditrans,dicis-Pentaprenyl diphosphate => PPi + H+ + ditrans,tricis-Hexaprenyl diphosphate (rxn14333; conditional)
  requires: Undecaprenyl diphosphate synthase (EC 2.5.1.31)
Isopentenyldiphosphate + ditrans,tricis-Hexaprenyl diphosphate => PPi + H+ + ditrans,tetracis-Heptaprenyl diphosphate (rxn14334; conditional)
  requires: Undecaprenyl diphosphate synthase (EC 2.5.1.31)
UDP-glucose + Thiohydroximate <=> UDP + Desulfoglucosinolate (rxn14355; conditional)
L-Methionine <=> MTTL + 2-Aminobut-2-enoate (rxn14359; conditional)
2 H+ [cytosol] + Nitrite [extracellular] + Cytochrome c2+ [cytosol] => H2O [cytosol] + NO [extracellular] + Cytochrome c3+ [cytosol] (rxn14428; conditional)
  requires: Cytochrome cd1 nitrite reductase (EC:1.7.2.1) OR Copper-containing nitrite reductase (EC 1.7.2.1) OR Nitrite reductase (EC 1.7.2.1)
Methanophenazine [cytosol] + H2 [cytosol] + 2 H+ [cytosol] <=> Dihydromethanophenazine [cytosol] + 2 H+ [extracellular] (rxn15961; conditional)
  requires: Methanophenazine hydrogenase large subunit (EC 1.12.98.3) AND Methanophenazine hydrogenase cytochrome b subunit (EC 1.12.98.3) AND Methanophenazine hydrogenase small subunit precursor (EC 1.12.98.3)
(3Z)-Phycoerythrobilin + 2 Oxidizedferredoxin <=> 4 H+ + Biliverdin + 2 Reducedferredoxin (rxn16333; conditional)
  requires: phycoerythrobilin synthase (EC 1.3.7.6)
Sulfite + phosphoserine => Phosphate + L-Cysteate (rxn16371; conditional)
  requires: Cysteate synthase
H2O + H+ + 5-Methylthioadenosine <=> NH3 + 5'-S-Methyl-5'-thioinosine (rxn16503; conditional)
  requires: Methylthioadenosine deaminase (EC 3.5.4.31) OR S-adenosylhomocysteine deaminase (EC 3.5.4.28)
HYXN + methylthioribose-1-phosphate => Phosphate + 5'-S-Methyl-5'-thioinosine (rxn16511; conditional)
  requires: S-methyl-5'-thioinosine phosphorylase (EC 2.4.2.44) AND 5'-methylthioinosine phosphorylase
FADH2 + 4,4'-Diapophytofluene => FAD + Dehydrosqualene + H+ (rxn16565; conditional)
  requires: Dehydrosqualene desaturase (EC 1.3.8.2)
ATP + Molybdopterin <=> PPi + Adenylated molybdopterin (rxn16574; conditional)
  requires: molybdopterin adenylyltransferase (EC 2.7.7.75)
Molybdate + Adenylated molybdopterin => H+ + H2O + AMP + Molybdoenzyme molybdenum cofactor (rxn16583; conditional)
  requires: Molybdopterin molybdenumtransferase (EC 2.10.1.1)
FADH2 + 4,4'-Diapo-zeta-carotene => FAD + 4,4'-Diapophytofluene + H+ (rxn16592; conditional)
  requires: Dehydrosqualene desaturase (EC 1.3.8.2)
FADH2 + 4,4'-Diaponeurosporene => FAD + 4,4'-Diapo-zeta-carotene + H+ (rxn16593; conditional)
  requires: Dehydrosqualene desaturase (EC 1.3.8.2)
NADP + Reduced coenzyme F420 <=> NADPH + H+ + Coenzyme F420 (rxn16596; conditional)
  requires: NADP oxidoreductase, coenzyme F420-dependent
Lipid IV(A) + Undecaprenyl phosphate alpha-L-Ara4N <=> di-trans,poly-cis-Undecaprenyl phosphate + Lipid IIA (rxn16615; conditional)
  requires: Undecaprenyl phosphate-alpha-4-amino-4-deoxy-L-arabinose arabinosyl transferase (EC 2.4.2.43)
NH3 + Toxopyrimidine => H2O + 4-Amino-5-aminomethyl-2-methylpyrimidine (rxn16839; conditional)
  requires: Thiaminase II (EC 3.5.99.2) involved in salvage of thiamin pyrimidine moiety OR Thiaminase II (EC 3.5.99.2) involved in salvage of thiamin pyrimidine moiety, TenA subgroup with Cys in active site OR Thiaminase II (EC 3.5.99.2) involved in salvage of thiamin pyrimidine moiety, TenA subgroup with conserved Glu in active site
H2O + Glyceraldehyde3-phosphate + 2 Oxidizedferredoxin => 3 H+ + 3-Phosphoglycerate + 2 Reducedferredoxin (rxn17211; conditional)
  requires: Glyceraldehyde-3-phosphate: ferredoxin oxidoreductase (EC 1.2.7.6)
H+ + 3-phosphoadenylylsulfate + Red-Thioredoxin => Adenosine 3-5-bisphosphate + Sulfite + Ox-Thioredoxin (rxn17275; conditional)
  requires: Phosphoadenylyl-sulfate reductase [thioredoxin] (EC 1.8.4.8)
H+ + H4MPT + Formyl-methanofurans => 5-Formyl-H4MPT + Methanofurans (rxn17445; conditional)
  requires: Formylmethanofuran--tetrahydromethanopterin N-formyltransferase (EC 2.3.1.101)
Geranylgeranyl diphosphate + DL-Glyceryl 1-phosphate => PPi + 2 H+ + sn-3-O-(geranylgeranyl)glyceryl 1-phosphate (rxn17641; conditional)
  requires: (S)-3-O-geranylgeranylglyceryl phosphate synthase
2 S-Adenosyl-L-methionine + L-Cysteine + Dethiobiotin => L-Alanine + 2 L-Methionine + BIOT + 2 5'-Deoxyadenosine (rxn17731; conditional)
  requires: Biotin synthase-related protein, radical SAM superfamily AND Biotin synthase (EC 2.8.1.6)
ATP + L-Aspartate + Cyanophycin <=> ADP + Phosphate + Cyanophycin-aspartate (rxn19006; conditional)
  requires: Cyanophycin synthase (EC 6.3.2.29)(EC 6.3.2.30)
Acetyl-CoA + Corrinoid-Fe-S-proteins <=> CoA + CO + Methylated-corrinoid-Fe-S-Proteins (rxn19033; conditional)
  requires: CO dehydrogenase/acetyl-CoA synthase subunit beta, acetyl-CoA synthase (EC 2.3.1.169) AND CO dehydrogenase/acetyl-CoA synthase, acetyl-CoA synthase subunit (EC 2.3.1.169)
NADP + H+ + Reduced-flavodoxins <=> NADPH + Oxidized-flavodoxins (rxn19704; conditional)
  requires: Flavodoxin reductases (ferredoxin-NADPH reductases) family 1 AND Flavodoxin--NADP(+) reductase (EC 1.19.1.1)
5-formyl-H4SPT + Methanofurans => H+ + tetrahydrosarcinapterin + Formyl-methanofurans (rxn19735; conditional)
  requires: Formylmethanofuran--tetrahydromethanopterin N-formyltransferase (EC 2.3.1.101)
5-Methyl-H4SPT + Oxidized-Factor-F420 <=> 5,10-Methylene-H4SPT + Reduced-Factor-F420 (rxn20187; conditional)
  requires: F420-dependent N(5),N(10)-methylenetetrahydromethanopterin reductase (EC 1.5.99.11)
H+ + 5,10-Methylene-H4SPT + Oxidized-Factor-F420 <=> methenyl-tetrahydrosarcinapterin + Reduced-Factor-F420 (rxn20214; conditional)
  requires: F420-dependent methylenetetrahydromethanopterin dehydrogenase (EC 1.5.99.9)
3 H+ + H2S + 7-oxoheptanoic acid <=> H2O + 7-mercaptoheptanoic acid (rxn20684; gapfilling)
H2O + 7,8-H2pterin-6-ylmethyl-l-(4-aminophenyl)-1-deoxy-D-ribitol 5'-phosphate => Phosphate + 7,8-H2pterin-6-ylmethyl-l-(4-aminophenyl)-1-deoxy-D-ribitol (rxn20802; gapfilling)
PRPP + 7,8-H2pterin-6-ylmethyl-l-(4-aminophenyl)-1-deoxy-D-ribitol => PPi + H+ + 7,8-H2pterin-6-ylmethyl-l-(4-aminophenyl)-1-deoxy-5-[1-alpha -D- ribofuranosyl 5-phosphate]-D-ribitol (rxn20803; gapfilling)
AMP + 7,8-H2pterin-6-ylmethyl-l-(4-aminophenyl)-1-deoxy-5-[1-alpha -D- ribofuranosyl triphosphate]-D-ribitol => ATP + 7,8-H2pterin-6-ylmethyl-l-(4-aminophenyl)-1-deoxy-5-[1-alpha -D- ribofuranosyl 5-phosphate]-D-ribitol (rxn20804; gapfilling)
H2O + GTP => PPi + Formate + 2 H+ + 7,8-dihydroneopterin 2',3'-cyclic phosphate (rxn20834; conditional)
  requires: GTP cyclohydrolase MptA (EC 3.5.4.39)
L-Lactaldehyde + Oxidized-Factor-F420 <=> 2-Oxopropanal + Reduced-Factor-F420 (rxn20835; gapfilling)
  requires: Similar to F420-dependent glucose-6-phosphate dehydrogenase, Mbar_A0420 family
PPi + Carboxyadenylated-MPT-synthases => ATP + MPT-Synthases (rxn21729; conditional)
  requires: Molybdopterin-synthase adenylyltransferase (EC 2.7.7.80)
NADPH + H+ + 3-Ketoglutaryl-ACP-methyl-ester <=> NADP + 3-Hydroxyglutaryl-ACP-methyl-ester (rxn21857; conditional)
  requires: 3-oxoacyl-[acyl-carrier protein] reductase (EC 1.1.1.100), FadG OR 3-oxoacyl-[ACP] reductase (EC 1.1.1.100) FadG2, NOT involved in fatty acid synthesis OR 3-oxoacyl reductase (EC 1.1.1.100) OR 3-oxoacyl-[acyl-carrier protein] reductase (EC 1.1.1.100) homolog OR 3-oxoacyl-[acyl-carrier protein] reductase paralog (EC 1.1.1.100)
3-Hydroxyglutaryl-ACP-methyl-ester => H2O + Enoylglutaryl-ACP-methyl-esters (rxn21858; conditional)
  requires: 3-hydroxyacyl-[acyl-carrier-protein] dehydratase, FabZ form (EC 4.2.1.59)
NADPH + H+ + Enoylglutaryl-ACP-methyl-esters <=> NADP + Glutaryl-ACP-methyl-esters (rxn21859; conditional)
  requires: Enoyl-[acyl-carrier-protein] reductase [NADH] (EC 1.3.1.9) AND Enoyl-[acyl-carrier-protein] reductase [NADH] (EC 1.3.1.9), FabV => refractory to triclosan
Malonyl-acyl-carrierprotein- + Glutaryl-ACP-methyl-esters => CO2 + ACP + 3-Ketopimeloyl-ACP-methyl-esters (rxn21860; conditional)
  requires: FIG138576: 3-oxoacyl-[ACP] synthase (EC 2.3.1.41) AND 3-oxoacyl-[ACP] synthase AND 3-oxoacyl-[ACP] synthase (EC 2.3.1.41) FabV like AND 3-oxoacyl-[acyl-carrier-protein] synthase, KASI (EC 2.3.1.41)
NADPH + H+ + 3-Ketopimeloyl-ACP-methyl-esters <=> NADP + 3-hydroxypimeloyl-ACP-methyl-esters (rxn21861; conditional)
  requires: 3-oxoacyl-[acyl-carrier protein] reductase (EC 1.1.1.100) OR 3-oxoacyl-[acyl-carrier protein] reductase (EC 1.1.1.100), FadG OR 3-oxoacyl-[ACP] reductase (EC 1.1.1.100) FadG2, NOT involved in fatty acid synthesis OR 3-oxoacyl reductase (EC 1.1.1.100) OR 3-oxoacyl-[acyl-carrier protein] reductase paralog (EC 1.1.1.100) OR 3-oxoacyl-[acyl-carrier protein] reductase paralog (EC 1.1.1.100) in cluster with unspecified monosaccharide transporter
3-hydroxypimeloyl-ACP-methyl-esters => H2O + Enoylpimeloyl-ACP-methyl-esters (rxn21862; conditional)
  requires: 3-hydroxyacyl-[acyl-carrier-protein] dehydratase, FabZ form (EC 4.2.1.59)
NADPH + H+ + Enoylpimeloyl-ACP-methyl-esters <=> NADP + Pimelyl-[acyl-carrier protein] methyl ester (rxn21863; conditional)
  requires: Enoyl-[acyl-carrier-protein] reductase [NADH] (EC 1.3.1.9) AND Enoyl-[acyl-carrier-protein] reductase [FMN, NADH] (EC 1.3.1.9), FabK => refractory to triclosan AND Enoyl-[acyl-carrier-protein] reductase [NADH] (EC 1.3.1.9), FabV => refractory to triclosan
H+ + APS + Red-Thioredoxin => AMP + Sulfite + Ox-Thioredoxin (rxn22316; conditional)
  requires: Adenylyl-sulfate reductase [thioredoxin] (EC 1.8.4.10)
H2O + 7,8-dihydroneopterin 2',3'-cyclic phosphate => H+ + Dihydroneopterin phosphate (rxn22815; conditional)
  requires: MptB, dihydroneopterin 2',3'-cyclic phosphate phosphodiesterase
H+ + 4-Amino-2-methyl-5-diphosphomethylpyrimidine + 2-[(2R,5Z)-2-Carboxy-4-methylthiazol-5(2H)-ylidene]ethyl phosphate => CO2 + PPi + Thiamine phosphate (rxn23043; conditional)
  requires: Thiamin-phosphate pyrophosphorylase (EC 2.5.1.3)
5-Methyl-H4SPT + Corrinoid-Fe-S-proteins => tetrahydrosarcinapterin + Methylated-corrinoid-Fe-S-Proteins (rxn23239; conditional)
  requires: CO dehydrogenase/acetyl-CoA synthase subunit delta, corrinoid iron-sulfur subcomplex small subunit OR 5-tetrahydromethanopterin:corrinoid iron-sulfur protein methyltransferase OR 5-methyltetrahydrosarcinapterin:corrinoid/iron-sulfur protein Co-methyltransferase (EC 2.1.1.245)
Octanoyl-ACP + Gcv-H <=> H+ + ACP + Octanoylated-Gcv-H (rxn23336; conditional)
  requires: Octanoate-[acyl-carrier-protein]-protein-N-octanoyltransferase (EC 2.3.1.181)
NH3 + Glyoxalate => H2O + Iminoglycine + H+ (rxn23589; spontaneous)
H2O + NAD + Glyceraldehyde3-phosphate <=> NADH + 2 H+ + 3-Phosphoglycerate (rxn23850; conditional)
  requires: Aldehyde dehydrogenase (EC 1.2.1.3)
Glyceraldehyde3-phosphate => Phosphate + enolaldehyde (rxn24594; gapfilling)
H+ + Methanol + MTAC => H2O + METHYL-MTAC (rxn24606; conditional)
  requires: Methanol:corrinoid methyltransferase (EC 2.1.1.90) AND Methanol methyltransferase corrinoid protein
CoM + METHYL-MTAC <=> H+ + Methyl CoM + MTAC (rxn24607; conditional)
  requires: [Methyl-Co(III) methanol-specific corrinoid protein]:coenzyme M methyltransferase (EC 2.1.1.246) AND Methanol methyltransferase corrinoid protein
H+ + Methanamine + MtmC-Proteins => NH3 + Methylated-MtmC-Proteins (rxn24608; conditional)
  requires: methylamine---corrinoid protein Co-methyltransferase (EC 2.1.1.248) AND Monomethylamine methyltransferase corrinoid protein
CoM + Methylated-MtmC-Proteins <=> H+ + Methyl CoM + MtmC-Proteins (rxn24609; conditional)
  requires: [methyl-Co(III) methylamine-specific corrinoid protein]:coenzyme M methyltransferase (EC 2.1.1.247) AND Monomethylamine methyltransferase corrinoid protein
H+ + (CH3)2NH + MtbC-Proteins <=> Methanamine + Methylated-MtbC-Proteins (rxn24610; conditional)
  requires: Dimethylamine methyltransferase corrinoid protein AND dimethylamine---corrinoid protein Co-methyltransferase (EC 2.1.1.249)
CoM + Methylated-MtbC-Proteins <=> H+ + Methyl CoM + MtbC-Proteins (rxn24611; conditional)
  requires: Dimethylamine methyltransferase corrinoid protein AND [methyl-Co(III) methylamine-specific corrinoid protein]:coenzyme M methyltransferase (EC 2.1.1.247)
H+ + (CH3)3N + MttC-Proteins <=> (CH3)2NH + Methylated-MttC-Proteins (rxn24612; conditional)
  requires: ([Trimethylamine--corrinoid protein] Co-methyltransferase (EC 2.1.1.250) AND Trimethylamine methyltransferase corrinoid protein AND trimethylamine methyltransferase MttB) OR Trimethylamine methyltransferase family protein
CoM + Methylated-MttC-Proteins <=> H+ + Methyl CoM + MttC-Proteins (rxn24613; conditional)
  requires: [methyl-Co(III) methylamine-specific corrinoid protein]:coenzyme M methyltransferase (EC 2.1.1.247) AND Trimethylamine methyltransferase corrinoid protein
Dihydromethanophenazine + Oxidized-Factor-F420 => Methanophenazine + Reduced-Factor-F420 (rxn24614; conditional)
  requires: Coenzyme F(420)H(2) dehydrogenase (methanophenazine) subunit FpoI AND Coenzyme F(420)H(2) dehydrogenase (methanophenazine) subunit FpoK AND Coenzyme F(420)H(2) dehydrogenase (methanophenazine) subunit FpoJ2 AND Coenzyme F(420)H(2) dehydrogenase (methanophenazine) subunit FpoO AND Coenzyme F(420)H(2) dehydrogenase (methanophenazine) subunit FpoA AND Coenzyme F(420)H(2) dehydrogenase (methanophenazine) subunit FpoB AND Coenzyme F(420)H(2) dehydrogenase (methanophenazine) subunit FpoC AND Coenzyme F(420)H(2) dehydrogenase (methanophenazine) subunit FpoM AND Coenzyme F(420)H(2) dehydrogenase (methanophenazine) subunit FpoN AND Coenzyme F(420)H(2) dehydrogenase (methanophenazine) subunit FpoF AND Coenzyme F(420)H(2) dehydrogenase (methanophenazine) subunit FpoH AND Coenzyme F(420)H(2) dehydrogenase (methanophenazine) subunit FpoL AND Coenzyme F(420)H(2) dehydrogenase (methanophenazine) subunit FpoD AND Coenzyme F(420)H(2) dehydrogenase (methanophenazine) subunit FpoJ
MTTL + MtsB-Proteins <=> H2S + Methylated-MtsB-Proteins (rxn24639; conditional)
  requires: methylated-thiol---coenzyme M methyltransferase (EC 2.1.1.251) AND Methylthiol:coenzyme M methyltransferase corrinoid protein
H2O2 + 2-Oxo-6-aminocaproate => H2O + CO2 + 5-Aminopentanoate (rxn24718; spontaneous)
Molybdopterin + 2 MPT-Synthases => H2O + Precursor Z + 2 Thiocarboxylated-MPT-synthases (rxn24830; conditional)
  requires: Molybdopterin synthase catalytic subunit MoaE (EC 2.8.1.12)
O2 + 4-Hydroxyphenylacetate + FADH2 => H2O + FAD + Homoprotocatechuate + H+ (rxn24966; conditional)
  requires: 4-hydroxyphenylacetate 3-monooxygenase (EC 1.14.14.9)
(2R,3S)-beta-methylmalyl-CoA <=> Glyoxalate + Propionyl-CoA (rxn25271; conditional)
  requires: Malyl-CoA lyase (EC 4.1.3.24) OR L-malyl-CoA/beta-methylmalyl-CoA lyase (EC 4.1.3.24) OR Beta-methylmalyl-CoA lyase (EC 4.1.3.-)
H2O + Iminoaspartate + H+ => NH3 + Oxaloacetate (rxn25829; conditional)
  requires: L-Aspartate dehydrogenase (EC 1.4.1.21)
ATP + Thi-S => PPi + Adenylated-ThiS-Proteins (rxn25839; conditional)
  requires: Sulfur carrier protein adenylyltransferase ThiF OR sulfur carrier protein ThiS adenylyltransferase (EC 2.7.7.73)
GTP + Molybdoenzyme molybdenum cofactor <=> PPi + MGD (rxn26021; conditional)
  requires: Molybdenum cofactor guanylyltransferase (EC 2.7.7.77)
CTP + Molybdoenzyme molybdenum cofactor <=> PPi + Mast cell degranulating peptide (rxn26361; conditional)
  requires: CTP:molybdopterin cytidylyltransferase OR Molybdenum cofactor cytidylyltransferase (EC 2.7.7.76)
1-deoxy-D-xylulose5-phosphate + Iminoglycine + Thiocarboxyadenylated-ThiS-Proteins => 2 H2O + 2-[(2R,5Z)-2-Carboxy-4-methylthiazol-5(2H)-ylidene]ethyl phosphate + Thi-S (rxn27289; conditional)
  requires: Thiazole biosynthesis protein ThiG OR Thiazole synthase (EC 2.8.1.10)
NADP + Red-Thioredoxin + H+ <=> NADPH + Ox-Thioredoxin (rxn27318; conditional)
  requires: Thioredoxin reductase (EC 1.8.1.9)
Ubiquinone-8 + 7,9,9'-tricis-Neurosporene => 7,9,7',9'-Tetra-cis-lycopene + Ubiquinol-8 (rxn37060; conditional)
  requires: Pro-zeta-carotene desaturase, prolycopene producing (EC 1.-.-.-) AND Squalene/phytoene desaturase HopC
O2 + Methane + Ubiquinol-8 => H2O + Methanol + Ubiquinone-8 (rxn37117; conditional)
  requires: methane monooxygenase (particulate) (EC 1.14.18.3)
Coenzyme F420 + p-Hydroquinone <=> Reduced coenzyme F420 + C15602 (rxn40330; conditional)
  requires: F420H2:quinone oxidoreductase
Reduced coenzyme F420 + 2 Oxidizedferredoxin <=> 2 H+ + Coenzyme F420 + 2 Reducedferredoxin (rxn40355; conditional)
  requires: Coenzyme F(420)H(2) dehydrogenase (methanophenazine) subunit FpoF
L-Lysine + 8-Amino-7-oxononanoate <=> 7-8-Diaminononanoate + Allysine (rxn40439; conditional)
  requires: Adenosylmethionine-8-amino-7-oxononanoate aminotransferase (EC 2.6.1.62)
H2O + CO + 2 Oxidizedferredoxin <=> CO2 + 3 H+ + 2 Reducedferredoxin (rxn40505; conditional)
  requires: (CO dehydrogenase/acetyl-CoA synthase subunit alpha, CO dehydrogenase subcomplex (EC 1.2.7.4) AND CO dehydrogenase (ferredoxin)/acetyl-CoA synthase, CO dehydrogenase subunit (EC 1.2.7.4) AND CO dehydrogenase/acetyl-CoA synthase subunit epsilon, CO dehydrogenase subcomplex (EC 1.2.7.4) AND CO dehydrogenase iron-sulfur protein CooF (EC 1.2.7.4) AND Carbon monoxide dehydrogenase CooS subunit (EC 1.2.7.4)) OR Iron-sulfur protein clustered with CO dehydrogenase/acetyl-CoA synthase OR Similar to carbon monoxide dehydrogenase CooS subunit
O2 + FMNH2 => H+ + D-Erythrose4-phosphate + Dimethylbenzimidazole + dialurate (rxn41287; conditional)
  requires: 5,6-dimethylbenzimidazole synthase, flavin destructase family AND Cobalamin biosynthesis protein BluB
S-Adenosyl-L-methionine + Malonyl-acyl-carrierprotein- <=> S-Adenosyl-homocysteine + Malonyl-acp-methyl-ester (rxn41452; conditional)
  requires: Malonyl-[acyl-carrier protein] O-methyltransferase (EC 2.1.1.197)
H+ + Molybdopterin + Molybdoenzyme molybdenum cofactor <=> H2O + bis(molybdenum cofactor) (rxn41683; conditional)
  requires: Molybdenum cofactor guanylyltransferase (EC 2.7.7.77)
gamma-glutamyltyramine + 5-(aminomethyl)-3-furanmethanol diphosphate => PPi + H+ + 4-[N-gamma-L-glutamyl-)-p-(beta-aminoethyl)phenoxy-methyl]-2-(aminomethyl)furan (rxn41725; conditional)
  requires: 4-[[4-(2-aminoethyl)phenoxy]-methyl]-2-furanmethanamine-glutamate synthase
Formate + H+ + Oxidized-Factor-F420 <=> CO2 + Reduced-Factor-F420 (rxn41775; conditional)
  requires: Coenzyme F420-reducing hydrogenase, beta subunit
H2O + Precursor Z + 2 Thiocarboxylated-MPT-synthases <=> 4 H+ + Molybdopterin + 2 Thi-S (rxn41896; conditional)
  requires: Molybdopterin synthase catalytic subunit MoaE (EC 2.8.1.12)
O2 + 2 H2 => 2 H2O (rxn41965; conditional)
  requires: Uptake [NiFe] hydrogenase, cytochrome b subunit HyaC AND Uptake [NiFe] hydrogenase, small subunit HyaA (EC 1.12.99.6) AND Uptake [NiFe] hydrogenase, large subunit HyaB (EC 1.12.99.6)
H2O + Cyanophycin <=> L-Asp(4-L-Arg) (rxn42177; conditional)
  requires: Cyanophycinase (EC 3.4.15.6)
S-Adenosyl-L-methionine + L-Tyrosine + 4--1-D-Ribitylamino-5-aminouracil => L-Methionine + 2 H+ + 5'-Deoxyadenosine + Iminoglycine + 5-amino-5-(4-hydroxybenzyl)-6-(D-ribitylimino)-5,6-dihydrouracil (rxn42355; conditional)
  requires: 7,8-didemethyl-8-hydroxy-5-deazariboflavin synthase subunit 2 AND 7,8-didemethyl-8-hydroxy-5-deazariboflavin synthase subunit 1
3 H2O + H2S + 3 Oxidized-Factor-F420 <=> Sulfite + 3 Reduced-Factor-F420 (rxn42669; conditional)
  requires: Sulfite reductase (coenzyme F420) (EC 1.8.98.3)
NADPH + O2 + Ornithine => H2O + NADP + N5-hydroxy-L-ornithine (rxn42682; conditional)
  requires: L-ornithine 5-monooxygenase (EC 1.13.12.-), PvdA of pyoverdin biosynthesis AND Siderophore biosynthesis protein, monooxygenase
NADPH + S-Adenosyl-L-methionine + L-Tyrosine => NADP + L-Methionine + p-Cresol + 5'-Deoxyadenosine + Iminoglycine + H+ (rxn42709; conditional)
  requires: 2-iminoacetate synthase (ThiH) (EC 4.1.99.19)
(S)-2-Hydroxyglutarate + 7,8-H2pterin-6-ylmethyl-l-(4-aminophenyl)-1-deoxy-5-[1-alpha -D- ribofuranosyl triphosphate]-D-ribitol => PPi + H+ + 7,8-Dihydromethanopterin (rxn42782; gapfilling)
2 L-Glutamate + 4-[N-gamma-L-glutamyl-)-p-(beta-aminoethyl)phenoxy-methyl]-2-(aminomethyl)furan <=> 2 H2O + methanofuran b (rxn42902; gapfilling)
CoM-S-S-CoB + 2 Reduced-Factor-F420 + 2 Oxidizedferredoxin => H+ + CoM + HTP + 2 Oxidized-Factor-F420 + 2 Reducedferredoxin (rxn43076; conditional)
  requires: Heterodisulfide reductase subunit C-like protein AND Heterodisulfide reductase subunit B like protein HTH_1878 AND Heterodisulfide reductase subunit B like protein HTH_1882 AND Heterodisulfide reductase subunit B-like protein AND Heterodisulfide reductase subunit A like protein HTH_1881 AND Heterodisulfide reductase subunit C like protein HTH_1879 AND Heterodisulfide reductase subunit C like protein HTH_1883 AND Heterodisulfide reductase subunit A-like protein
S-Adenosyl-L-methionine + 5-amino-5-(4-hydroxybenzyl)-6-(D-ribitylimino)-5,6-dihydrouracil => NH3 + L-Methionine + 5'-Deoxyadenosine + 7,8-didemethyl-8-hydroxy-5-deazariboflavin (rxn43368; conditional)
  requires: 7,8-didemethyl-8-hydroxy-5-deazariboflavin synthase subunit 2 AND 7,8-didemethyl-8-hydroxy-5-deazariboflavin synthase subunit 1
3-phosphoadenylylsulfate + TRHL => Adenosine 3-5-bisphosphate + H+ + 2-O-sulfo-alpha,alpha-trehalose (rxn43470; conditional)
  requires: Sulfotransferase
H2O + 1-Hydroxy-2-methyl-2-butenyl 4-diphosphate + Oxidized-flavodoxins <=> 2 H+ + 2-C-methyl-D-erythritol2-4-cyclodiphosphate + Reduced-flavodoxins (rxn43581; conditional)
  requires: (E)-4-hydroxy-3-methylbut-2-enyl-diphosphate synthase (flavodoxin) (EC 1.17.7.3)
C15812 + Adenylated-ThiS-Proteins + 2 Reducedferredoxin => AMP + Sulfur-Carrier-Proteins-ThiI + Thiocarboxyadenylated-ThiS-Proteins + 2 Oxidizedferredoxin (rxn43837; conditional)
  requires: ThiI domain protein AND Thiamine biosynthesis protein thiI-like AND tRNA 4-thiouridine synthase (EC 2.8.1.4)
2 Glyceraldehyde3-phosphate => 2 H2O + Phosphate + 2-furaldehyde phosphate (rxn43971; conditional)
  requires: 4-(hydroxymethyl)-2-furancarboxaldehyde-phosphate synthase
H2O + Sulfite + Menaquinone 8 => Sulfate + H+ + Menaquinol 8 (rxn44357; conditional)
  requires: Sulfite dehydrogenase (quinone), iron-sulfur subunit SoeB (EC 1.8.5.6) AND Sulfite dehydrogenase (quinone), membrane-anchor subunit SoeC (EC 1.8.5.6) AND Sulfite dehydrogenase (quinone), molybdopterin-containing subunit SoeA (EC 1.8.5.6)
2 GTP + bis(molybdenum cofactor) <=> 2 PPi + Mo(Dtpp-mGDP)2 (rxn44539; conditional)
  requires: Molybdenum cofactor guanylyltransferase (EC 2.7.7.77)
ATP + 2-amino-6-[1-hydroxyethyl]-7-methyl-7,8-dihydropterin <=> AMP + H+ + [1-(2-amino-7-methyl-4-oxo-7,8-dihydro-3H-pteridin-6-yl)]ethyl diphosphate (rxn45543; gapfilling)
L-Cysteine + Sulfur-Carrier-Proteins-ThiI => L-Alanine + C15812 (rxn45692; conditional)
  requires: Cysteine desulfurase (EC 2.8.1.7) AND Cysteine desulfurase (EC 2.8.1.7) => NifS AND Cysteine desulfurase (EC 2.8.1.7) => IscS AND Cysteine desulfurase (EC 2.8.1.7) => SufS AND Cysteine desulfurase (EC 2.8.1.7) => DndA
Donor-H2 + [1-(2-amino-7-methyl-4-oxo-7,8-dihydro-3H-pteridin-6-yl)]ethyl-4-(beta-D-ribofuranosyl)aminobenzene 5'-phosphate <=> Acceptor + 7,8-H2pterin-6-ylmethyl-l-(4-aminophenyl)-1-deoxy-D-ribitol 5'-phosphate (rxn45700; gapfilling)
Palmitoyl-CoA + 2-O-sulfo-alpha,alpha-trehalose <=> CoA + 2'-palmitoyl-2-O-sulfo-alpha,alpha-trehalose (rxn45951; conditional)
  requires: PKS-associated protein PapA, condensation domain-containing
H2O + Formyl-methanofurans + 2 Oxidizedferredoxin <=> CO2 + H+ + Methanofurans + 2 Reducedferredoxin (rxn46184; conditional)
  requires: Formylmethanofuran dehydrogenase subunit C (EC 1.2.99.5) AND Formylmethanofuran dehydrogenase (molybdenum) subunit C (EC 1.2.99.5) AND Formylmethanofuran dehydrogenase subunit A (EC 1.2.99.5) AND Formylmethanofuran dehydrogenase (tungsten) subunit C (EC 1.2.99.5) AND Formylmethanofuran dehydrogenase (tungsten) subunit D (EC 1.2.99.5) AND Formylmethanofuran dehydrogenase (molybdenum) subunit D (EC 1.2.99.5) AND Formylmethanofuran dehydrogenase subunit B (EC 1.2.99.5) AND Formylmethanofuran dehydrogenase subunit D (EC 1.2.99.5) AND Formylmethanofuran dehydrogenase (molybdenum) operon gene E AND Formylmethanofuran dehydrogenase (molybdenum) subunit B (EC 1.2.99.5) AND Formylmethanofuran dehydrogenase (tungsten) subunit B (EC 1.2.99.5)
ATP + Palmitate => PPi + (hexadecanoyl)adenylate (rxn46203; conditional)
  requires: Long-chain fatty-acid-AMP ligase, Mycobacterial subgroup FadD23
ATP + L-Arginine + cyanophycin primer-L-aspartate <=> ADP + Phosphate + Cyanophycin (rxn46344; conditional)
  requires: Cyanophycin synthase (EC 6.3.2.29)(EC 6.3.2.30)
ATP + L-Aspartate + [L-4-(L-arginin-2-N-yl)aspartate]3 => ADP + Phosphate + H+ + cyanophycin primer-L-aspartate (rxn46365; conditional)
  requires: Cyanophycin synthase (EC 6.3.2.29)(EC 6.3.2.30)
CoA + 3-hydroxy-2,4-pentadione-5-phosphate => Acetyl-CoA + Glycerone-phosphate (rxn46396; conditional)
  requires: 3-hydroxy-5-phosphonooxypentane-2,4-dione thiolase (EC 2.3.1.245)
FMNH2 + DMAP <=> Phosphate + 3,3,4,5-tetramethyl-7-[(2S,3S,4R)-2,3,4-trihydroxy-5-(phosphonatooxy)pentyl]-2,3-dihydro-1H,7H-naphtho[1,8-fg]pteridine-9,11(8H,10H)-dione (rxn46694; conditional)
  requires: Flavin prenyltransferase UbiX
4-(beta-D-ribofuranosyl)aminobenzene-5'-phosphate + [1-(2-amino-7-methyl-4-oxo-7,8-dihydro-3H-pteridin-6-yl)]ethyl diphosphate => PPi + [1-(2-amino-7-methyl-4-oxo-7,8-dihydro-3H-pteridin-6-yl)]ethyl-4-(beta-D-ribofuranosyl)aminobenzene 5'-phosphate + H+ (rxn46822; conditional)
  requires: 7,8 dihydropteroate synthase (methanopterin)
L-Alanine + 2-furaldehyde phosphate <=> Pyruvate + 2-methylamine-furan phosphate (rxn47122; conditional)
  requires: (5-formylfuran-3-yl)methyl phosphate transaminase
ATP + L-Glutamate + Tyramine => ADP + Phosphate + H+ + gamma-glutamyltyramine (rxn47516; conditional)
  requires: Tyramine--L-glutamate ligase (EC 6.3.4.24)
Malonyl-acyl-carrierprotein- + Malonyl-acp-methyl-ester <=> CO2 + ACP + 3-Ketoglutaryl-ACP-methyl-ester (rxn47768; conditional)
  requires: 3-oxoacyl-[acyl-carrier-protein] synthase, KASI (EC 2.3.1.41) OR FIG138576: 3-oxoacyl-[ACP] synthase (EC 2.3.1.41) OR 3-oxoacyl-[acyl-carrier-protein] synthase II (EC 2.3.1.41) OR 3-oxoacyl-[acyl-carrier-protein] synthase, KASII (EC 2.3.1.179) OR 3-oxoacyl-(acyl carrier protein) synthase (EC 2.3.1.41) OR 3-oxoacyl-[ACP] synthase (EC 2.3.1.41) FabV like OR 3-oxoacyl-[ACP] synthase OR 3-oxoacyl-[ACP] synthase III in alkane synthesis cluster
4-hydroxy-2,3-pentanedione-5-phosphate => 3-hydroxy-2,4-pentadione-5-phosphate (rxn48389; conditional)
  requires: (4S)-4-hydroxy-5-phosphonooxypentane-2,3-dione isomerase (EC 5.3.1.32)
ATP + H+ + 2-methylamine-furan phosphate <=> ADP + 5-(aminomethyl)-3-furanmethanol diphosphate (rxn48557; conditional)
  requires: 5-(aminomethyl)-3-furanmethanol phosphate kinase
6 H+ + Sulfite + 3 Cytochrome c2+ <=> 3 H2O + H2S + 3 Cytochrome c3+ (rxn48579; conditional)
  requires: Dissimilatory sulfite reductase, alpha subunit (EC 1.8.99.5) AND Sulfur redox associated protein DsrC AND Dissimilatory sulfite reductase, beta subunit (EC 1.8.99.3) AND Dissimilatory sulfite reductase, gamma subunit (EC 1.8.99.3) AND Dissimilatory sulfite reductase, alpha subunit (EC 1.8.99.3) AND Dissimilatory sulfite reductase, beta subunit (EC 1.8.99.5)
16 H2O + 16 ATP + N2 + 4 FMNH2 <=> 16 ADP + 16 Phosphate + 2 NH3 + 4 FMN + 18 H+ + H2 (rxn48581; conditional)
  requires: nitrogenase (flavodoxin) (EC 1.19.6.1)
Reduced-Rusticyanins + Cytochrome c3+ <=> Oxidized-Rusticyanins + Cytochrome c2+ (rxn48582; conditional)
  requires: Rusticyanin AND iron:rusticyanin reductase (EC 1.16.98.1)
2 H2S2O3 + Cytochrome c3+ <=> 2 H+ + Tetrathionate + Cytochrome c2+ (rxn48585; conditional)
  requires: thiosulfate dehydrogenase (EC 1.8.2.2)
O2 + NH3 + Ubiquinol-8 <=> H2O + H+ + Hydroxylamine + Ubiquinone-8 (rxn48588; conditional)
  requires: Ammonia monooxygenase 3 subunit C
H2O + Hydroxylamine + Ubiquinone-8 + Cytochrome-aa-ox <=> 3 H+ + Nitrite + Ubiquinol-8 + Cytochrome-aa-red (rxn48589; conditional)
  requires: Hydroxylamine oxidoreductase (Fragment)
Fe+2 [extracellular] + OMP Cytochrome C (Ox) [cytosol] => Fe+3 [extracellular] + OMP Cytochrome C (Red) [cytosol] (rxn60857; conditional)
  requires: periplasmic decaheme cytochrome c, MtrA AND outer membrane protein, MtrB
OMP Cytochrome C (Red) + Cytochrome c3+ => OMP Cytochrome C (Ox) + Cytochrome c2+ (rxn60858; conditional)
  requires: Cytochrome c, class I
Cytochrome-cbb-ox + 2 Cytochrome c2+ => Cytochrome-cbb-red + 2 Cytochrome c3+ (rxn60859; conditional)
  requires: Type cbb3 cytochrome oxidase biogenesis protein CcoH AND Cytochrome c oxidase (cbb3-type) subunit CcoN (EC 1.9.3.1) AND Type cbb3 cytochrome oxidase biogenesis protein CcoG, involved in Cu oxidation AND Cytochrome c oxidase (cbb3-type) subunit CcoQ (EC 1.9.3.1) AND Type cbb3 cytochrome oxidase biogenesis protein CcoI AND Cytochrome c oxidase (cbb3-type) subunit CcoO (EC 1.9.3.1) AND Type cbb3 cytochrome oxidase biogenesis protein CcoS, involved in heme b insertion AND Cytochrome c oxidase (cbb3-type) subunit CcoP (EC 1.9.3.1)
2 Sulfite [cytosol] + Oxidizedferredoxin [cytosol] + 2 H+ [extracellular] + 2 AMP [cytosol] + 2 Cytochrome c3+ [cytosol] => 6 H+ [cytosol] + Reducedferredoxin [cytosol] + 2 APS [cytosol] + 2 Cytochrome c2+ [cytosol] (sul00002; conditional)
  requires: (Adenylylsulfate reductase alpha-subunit (EC 1.8.99.2) AND Adenylylsulfate reductase beta-subunit (EC 1.8.99.2)) OR (Anaerobic respiratory complex protein QmoA AND Anaerobic respiratory complex protein QmoB AND Anaerobic respiratory complex protein QmoC)
Sulfite + 3 DsrC-L-Cysteine => H2S + 3 DsrC-disulfide-form + 3 H2O (sul00003; conditional)
  requires: Dissimilatory sulfite reductase, alpha subunit (EC 1.8.99.5) AND Sulfur redox associated protein DsrC AND Dissimilatory sulfite reductase, beta subunit (EC 1.8.99.3) AND Dissimilatory sulfite reductase, gamma subunit (EC 1.8.99.3) AND Dissimilatory sulfite reductase, alpha subunit (EC 1.8.99.3) AND Dissimilatory sulfite reductase, beta subunit (EC 1.8.99.5)
DsrC-disulfide-form + 2 Cytochrome c2+ + 2 H+ <=> DsrC-L-Cysteine + 2 Cytochrome c3+ (sul00004; conditional)
  requires: Sulfite reduction-associated complex DsrMKJOP protein DsrK (=HmeD) AND Sulfite reduction-associated complex DsrMKJOP iron-sulfur protein DsrO (=HmeA) AND Sulfite reduction-associated complex DsrMKJOP protein DsrP (= HmeB) AND Sulfite reduction-associated complex DsrMKJOP multiheme protein DsrJ (=HmeF) AND Sulfite reduction-associated complex DsrMKJOP protein DsrM (= HmeC)
L-Lactate + DsrC-disulfide-form => DsrC-L-Cysteine + Pyruvate (sul00008; conditional)
  requires: Predicted L-lactate dehydrogenase, Fe-S oxidoreductase subunit YkgE AND Predicted L-lactate dehydrogenase, Iron-sulfur cluster-binding subunit YkgF AND Predicted L-lactate dehydrogenase, hypothetical protein subunit SO1518 AND Predicted L-lactate dehydrogenase, hypothetical protein subunit YkgG
Formate [cytosol] + 2 Cytochrome c3+ [cytosol] => CO2 [cytosol] + H+ [extracellular] + 2 Cytochrome c2+ [cytosol] (sul00010; conditional)
  requires: Formate dehydrogenase H (EC 1.2.1.2) AND Formate dehydrogenase O alpha subunit (EC 1.2.1.2) AND Formate dehydrogenase O beta subunit (EC 1.2.1.2) AND Formate dehydrogenase alpha subunit (EC 1.2.1.2) AND Formate dehydrogenase O alpha subunit (EC 1.2.1.2) @ selenocysteine-containing AND formate dehydrogenase formation protein FdhE AND Formate dehydrogenase N beta subunit (EC 1.2.1.2)